Automatic matches of the figure's words to Homo sapiens gene names (unchecked): TRADD, MKKS, MAX, NLK, ATF2

Caption: Details of positive signaling pathways and genes associated with liver aging. (A) Details of the MAPK signaling pathway and positive genes associated with liver aging. (B) Details of the cytokine-cytokine receptor interaction pathway and positive genes associated with liver aging.
Paper: The biological mechanism and emerging therapeutic interventions of liver aging. Wenchao Wang, et al. Int J Biol Sci. 2024;20(1):280-295. PMC10750291, F4
Pathway figure: Biological mechanism and emerging therapeutic interventions of liver aging
